Organism: Homo sapiens

Regulation collected from pathway and interaction resources:
1. AR (Androgen receptor) regulates transcription of [this gene product] [HTRIdb; PMID 20610535]

Intercellular roles and location: intracellular

Target: SRRD
Identifier: Q9UH36
Protein name: SRR1-like protein